A KEGG ortholog group

Functional classification
- KEGG Orthology (KO) > Brite Hierarchies > Protein families: genetic information processing > Ubiquitin system
- Ubiquitin system > Deubiquitinating enzyme (DUB) > UBL-specific proteases (ULPs) > COP9 signalosome (CSN) complex

This ortholog is COP9 signalosome complex subunit 9.
KEGG ortholog K28062
Symbol: COPS9, MYEOV2

Genes in model organisms
- Homo sapiens (human): COPS9
- Mus musculus (house mouse): Cops9
- Drosophila melanogaster (fruit fly): CG17059
- Rattus norvegicus (rat): Cops9
- Danio rerio (zebrafish): cops9

References
- Rozen S et al. CSNAP Is a Stoichiometric Subunit of the COP9 Signalosome. Cell Rep 13:585-598 (2015) PMID:26456823
